MNXR118273: reaction in the MetaNetX namespace

Reaction: phosphoinositol-alpha-mannoside-phosphoinositol (MNXM1106186) + a very-long-chain (2'R)-2'-hydroxy-phytoceramide (MNXM744069) = (4R)-4-hydroxy-N-[(2R)-2-hydroxy-very-long-chain-acyl]-1-O-[hydroxy(6-O-{6-O-[(1D-myo-inositol-1-O-yl)phosphoryl]-alpha-D-mannosyl}-1D-myo-inositol-1-O-yl)hydroxyphosphoryl]sphinganine (MNXM744071) + H2O (WATER)
Mass and charge balanced.
Compounds:
- phosphoinositol-alpha-mannoside-phosphoinositol (MNXM1106186; metacycM:CPD-14768), C18H32O22P2, charge -2, SMILES O=P([O-])(O)O[C@H]1[C@H](O)[C@@H](O)[C@H](O[C@H]2O[C@H](COP(=O)([O-])O[C@@H]3[C@H](O)[C@H](O)[C@@H](O)[C@H](O)[C@H]3O)[C@@H](O)[C@H](O)[C@@H]2O)[C@@H](O)[C@H]1O
- a very-long-chain (2'R)-2'-hydroxy-phytoceramide (MNXM744069; metacycM:VLC-Alpha-hydroxyphytoceramides), C41H81NO5*2, charge 0, SMILES [*]CCCCCCCCCCCCCCCCCCCCC[C@H](O)C(=O)N[C@@H](CO)[C@H](O)[C@H](O)CCCCCCCCCCCCCC[*]
- (4R)-4-hydroxy-N-[(2R)-2-hydroxy-very-long-chain-acyl]-1-O-[hydroxy(6-O-{6-O-[(1D-myo-inositol-1-O-yl)phosphoryl]-alpha-D-mannosyl}-1D-myo-inositol-1-O-yl)hydroxyphosphoryl]sphinganine (MNXM744071; metacycM:VLC-MIP2C), C59H111NO26P2*2, charge -2, SMILES [*]CCCCCCCCCCCCCCCCCCCCC[C@H](O)C(=O)N[C@@H](COP(=O)([O-])O[C@@H]1[C@H](O)[C@H](O)[C@@H](O)[C@H](O)[C@H]1O[C@H]1O[C@H](COP(=O)([O-])O[C@@H]2[C@H](O)[C@H](O)[C@@H](O)[C@H](O)[C@H]2O)[C@@H](O)[C@H](O)[C@@H]1O)[C@H](O)[C@H](O)CCCCCCCCCCCCCC[*]
- H2O (WATER; mnx:WATER), H2O, charge 0, SMILES [H]O[H]
EC numbers: 3.1.4

The same reaction in each source database:
- MetaCyc RXN-13732: (4R)-4-hydroxy-N-[(2R)-2-hydroxy-very-long-chain-acyl]-1-O-[hydroxy(6-O-{6-O-[(1D-myo-inositol-1-O-yl)phosphoryl]-alpha-D-mannosyl}-1D-myo-inositol-1-O-yl)hydroxyphosphoryl]sphinganine + H2O => a very-long-chain (2'R)-2'-hydroxy-phytoceramide + phosphoinositol-alpha-mannoside-phosphoinositol
